Coenzyme A biosynthesis in Prochlorococcus marinus (strain SARG / CCMP1375 / SS120)

Class: Cofactor biosynthesis

Sub-pathway: CoA from (R)-pantothenate
Step 4 of 5: Phosphopantetheine adenylyltransferase, gene coaD (Pro_0952), UniProt Q7VBZ0, EC 2.7.7.3
  (R)-4'-phosphopantetheine + ATP + H(+) = 3'-dephospho-CoA + diphosphate [RHEA:19801]
  Cofactors: Mg(2+)
  Location: Cytoplasm
  Evidence for the pathway: by sequence model
Step 5 of 5: Dephospho-CoA kinase, gene coaE (Pro_0053), UniProt Q7VEG0, EC 2.7.1.24
  3'-dephospho-CoA + ATP = ADP + CoA + H(+) [RHEA:18245]
  Location: Cytoplasm
  Evidence for the pathway: by sequence model
